MNXR172170: alcohol dehydrogenase (nicotinoprotein)

Reaction: 3,4-dimethoxybenzaldehyde (MNXM2607) + benzyl alcohol (MNXM562) = benzaldehyde (MNXM371) + (3,4-dimethoxyphenyl)methanol (MNXM730489)
Mass and charge balanced.
Compounds:
- 3,4-dimethoxybenzaldehyde (MNXM2607; chebi:17098), C9H10O3, charge 0, SMILES COC1=C(OC)C=C(C=O)C=C1
- benzyl alcohol (MNXM562; chebi:17987), C7H8O, charge 0, SMILES OCC1=CC=CC=C1
- benzaldehyde (MNXM371; chebi:17169), C7H6O, charge 0, SMILES O=CC1=CC=CC=C1
- (3,4-dimethoxyphenyl)methanol (MNXM730489; chebi:62150), C9H12O3, charge 0, SMILES COC1=C(OC)C=C(CO)C=C1
EC numbers: 1.1.99.36 (alcohol dehydrogenase (nicotinoprotein))

The same reaction in each source database:
- SABIO-RK 14280: Benzaldehyde + Veratryl alcohol = Benzyl alcohol + Veratraldehyde
